Zineb
Mus musculus, Comparative Toxicogenomics Database, MeSH D015038

Interactions in context:
- Zineb promotes the reaction [Lipopolysaccharides results in increased expression of TNF protein] (PMID 15256756)
